Caption: Polyol pathway of glucose metabolism. In polyol pathway glucose is converted to sorbitol by a NADPH −dependent enzyme aldose reductase. Later sorbitol is converted to fructose by a NAD+ dependent enzyme sorbitol dehydrogenase. During hyperglycemia excess of sorbitol is formed and being impermeable through the membranes accumulates inside the cells and cause osmotic stress. Increase in osmotic stress during hyperglycemia has been shown to be the major cause of secondary diabetic complications. Further, decrease in the ratio of NAPDH/NAD+ leads to oxidative stress which could be responsible for changes in inflammatory signaling.
Paper: Understanding the Role of Aldose Reductase in Ocular Inflammation. Umesh CS Yadav, et al. Curr Mol Med. ;10(6):540-549. PMC2912437, F2
Pathway figure: Polyol pathway of glucose metabolism
